[beta-tubulin]-L-lysine N-acetyltransferase
EC 2.3.1.309
Class: Transferases > Acyltransferases > Transferring groups other than aminoacyl groups
Systematic name: acetyl-CoA:[beta-tubulin]-L-lysine N6-acetyltransferase
Also called: San; NatE; NAA50 (gene name)

Reaction:
acetyl-CoA + a [beta-tubulin]-L-lysine = CoA + a [beta-tubulin]-N6-acetyl-L-lysine

Substrates:
acetyl-CoA; [beta-tubulin]-L-lysine

Products:
CoA; [beta-tubulin]-N6-acetyl-L-lysine

Comment:
The enzyme acetylates L-lysine at position 252 of beta-tubulin, which is located at the interface of alpha/beta-tubulin heterodimers and interacts with the phosphate group of the alpha-tubulin-bound GTP. The acetylation is thought to attenuate tubulin incorporation into microtubules. The enzyme catalysing this activity (NAA50) also catalyses the acetylation of certain N-terminal methionyl residues. That activity is classified as EC 2.3.1.258, N-terminal methionine Nalpha-acetyltransferase NatE. cf. EC 2.3.1.108, alpha-tubulin N-acetyltransferase.

Orthologs:
N-alpha-acetyltransferase 50 (NAA50, NAT5, K20793): human NAA50; budding yeast NAT5; Arabidopsis AT5G11340

History:
EC 2.3.1.309 created 2022

References:
Chu CW et al. A novel acetylation of beta-tubulin by San modulates microtubule polymerization via down-regulating tubulin incorporation. Mol Biol Cell 22:448-56 (2011) PMID:21177827
